Bepridil hydrochloride (USAN)
KEGG drug D00631
Also called: Bepridil hydrochloride hydrate (JAN); Vascor (TN)

[Properties]
  Formula: C24H34N2O. HCl. H2O
  Exact mass: 420.2544
  Mol weight: 421.01

[Efficacy]
  Antiarrhythmic, Vasodilator (coronary), Calcium channel blocker, Sodium channel blocker, Potassium channel blocker

[Targets]
  CACNA1-L
  CACNA1-T
  KCNH2
  KCNQ1
  KCNA5
  KCND3
  KCNJ3
  KCNJ5
  KCNJ8
  KCNJ11
  KCNJ12
  ATP1A

[Pathways of the targets]
  MAPK signaling pathway (hsa04010)
  Calcium signaling pathway (hsa04020)
  cGMP-PKG signaling pathway (hsa04022)
  cAMP signaling pathway (hsa04024)
  Cardiac muscle contraction (hsa04260)
  Vascular smooth muscle contraction (hsa04270)

[Metabolism]
  Enzyme: CYP2D6, CYP2C9, CYP3A4

[Interactions]
  CYP inhibition: CYP2D6

[Class]
  Cardiovascular agent
  DG01575  Calcium channel blocker
  DG01496  Calcium channel L type blocker
  DG01653  Antiarrhythmics
  DG01807  Phenylalkylamine derivative
  Metabolizing enzyme substrate
  DG01642  CYP2C9 substrate
  DG01644  CYP2D6 substrate
  DG01633  CYP3A/CYP3A4 substrate
  DG02913  CYP3A4 substrate
  Metabolizing enzyme inhibitor
  DG01645  CYP2D6 inhibitor

[Classification]
  Anatomical Therapeutic Chemical (ATC) classification > C CARDIOVASCULAR SYSTEM > C08 CALCIUM CHANNEL BLOCKERS > C08E NON-SELECTIVE CALCIUM CHANNEL BLOCKERS > C08EA Phenylalkylamine derivatives > C08EA02 Bepridil
  Therapeutic category of drugs in Japan > 2  Agents affecting individual organs > 21  Cardiovascular agents > 212  Antiarrhythmic agents > 2129  Others
  Drug groups > Cardiovascular agent > DG01575  Calcium channel blocker > DG01496  Calcium channel L type blocker > DG00333  Bepridil
  Drug groups > Cardiovascular agent > DG01653  Antiarrhythmics > DG01807  Phenylalkylamine derivative > DG00333  Bepridil
  Drug groups > Metabolizing enzyme substrate > DG01642  CYP2C9 substrate > DG00333  Bepridil
  Drug groups > Metabolizing enzyme substrate > DG01644  CYP2D6 substrate > DG00333  Bepridil
  Drug groups > Metabolizing enzyme substrate > DG01633  CYP3A/CYP3A4 substrate > DG02913  CYP3A4 substrate > DG00333  Bepridil
  Drug groups > Metabolizing enzyme inhibitor > DG01645  CYP2D6 inhibitor > DG00333  Bepridil
  Target-based classification of drugs > Ion channels > Voltage-gated ion channels > Calcium channels > CACNA1-T
  Target-based classification of drugs > Ion channels > Voltage-gated ion channels > Calcium channels > CACNA1-L
  Target-based classification of drugs > Ion channels > Voltage-gated ion channels > Potassium channels > KCNA5
  Target-based classification of drugs > Ion channels > Voltage-gated ion channels > Potassium channels > KCND3
  Target-based classification of drugs > Ion channels > Voltage-gated ion channels > Potassium channels > KCNH2
  Target-based classification of drugs > Ion channels > Voltage-gated ion channels > Potassium channels > KCNQ1
  Target-based classification of drugs > Ion channels > Voltage-gated ion channels > Inward rectifier channels (Kir) > KCNJ3
  Target-based classification of drugs > Ion channels > Voltage-gated ion channels > Inward rectifier channels (Kir) > KCNJ5
  Target-based classification of drugs > Ion channels > Voltage-gated ion channels > Inward rectifier channels (Kir) > KCNJ8
  Target-based classification of drugs > Ion channels > Voltage-gated ion channels > Inward rectifier channels (Kir) > KCNJ11
  Target-based classification of drugs > Ion channels > Voltage-gated ion channels > Inward rectifier channels (Kir) > KCNJ12
  Target-based classification of drugs > Enzymes > Hydrolases (EC3) > ATPase > ATP1A
  Drug metabolizing enzymes and transporters [br08309.html] > Drug metabolizing enzymes

[Comment]
  Therapeutic category: 2129
  ATC code: C08EA02
  Chemical structure group: DG00333
  Product (DG00333): D00631<JP>

[Cross-references]
  CAS: 74764-40-2
  PubChem: 7847697
  ChEBI: 52715
  LigandBox: D00631
  J-GLOBAL: J395.749G
